Relations of Homo sapiens CCNH in Comparative Toxicogenomics Database, through Pathway Commons
This database curates links between chemicals and genes. Its gene-to-gene pairs are inferred by rule, often only because both genes are linked to the same chemical, so the cited papers may not show a direct effect.

CCNH has its state changed by ALDH1A1 [PMID 16935935, 27793605]; ALDH1A2 [PMID 10862743, 12547725, 16166285, 16368932, 16818722, 16935935 and 4 more]; ALDH1A3 [PMID 16207763, 16836633, 16935935, 17473173, 17526768, 18831967 and 1 more]; AQP7 [PMID 11972053, 32406909]; AQP9 [PMID 11972053, 19341753, 32406909]; AS3MT [PMID 28537708, 32406909]; CTSL [PMID 23968587, 32406909]; CYP26A1 [PMID 16935935, 18059332]; CYP26B1 [PMID 16935935, 29379198]; GSTO1 [PMID 16930657, 32406909]; HCAR2 [PMID 16386710, 16935935]; HCAR3 [PMID 16386710, 16935935]; HMOX1 [PMID 16935935, 21660147]; PNP [PMID 12928150, 19248796, 32406909]; PPARG [PMID 16935935]; PTGDS [PMID 16386710, 16935935]; PTGS1 [PMID 16386710, 16935935]; RDH10 [PMID 16935935, 16982809]; SDR16C5 [PMID 16935935, 27793605]; SLCO1B1 [PMID 16479312, 32406909].
CCNH is affected by (+)-catechin [PMID 24763279]; (S)-naringenin [PMID 36235125]; 2,2',4,4'-Tetrabromodiphenyl ether [PMID 26988655]; 2,3,7,8-tetrachlorodibenzodioxine [PMID 22574217]; Arsenic Trioxide [PMID 11940349, 17530438]; CGP 52608 [PMID 28238834]; FR900359 [PMID 37730182]; N(alpha)-methyl-L-tryptophan [PMID 31054353]; N-methyl-N'-nitro-N-nitrosoguanidine [PMID 12634122]; aflatoxin B1 [PMID 27153756]; all-trans-retinoic acid [PMID 15126328, 16935935]; antimycin A [PMID 33512557]; arecoline [PMID 17682004]; aristolochic acid A [PMID 33212167]; arsenite(3-) [PMID 32406909]; benzo[a]pyrene [PMID 27901495]; bis(2-ethylhexyl) phthalate [PMID 31163220]; bisphenol A [PMID 25181051, 36235125, 36982678]; caffeine [PMID 35688186]; carbamazepine [PMID 24752500, 25979313]; cisplatin [PMID 27392435]; cyclosporin A [PMID 19770486, 25562108]; deguelin [PMID 33512557]; diclofenac [PMID 24752500]; dicrotophos [PMID 28302478].
CCNH is affected by doxorubicin [PMID 29803840]; ivermectin [PMID 32959892]; leflunomide [PMID 28988120]; mercury dichloride [PMID 37172713]; paclitaxel [PMID 15907983]; pyrimidifen [PMID 33512557]; rotenone [PMID 18191903]; sodium arsenite [PMID 17879257]; tebufenpyrad [PMID 33512557]; trichostatin A [PMID 23770000]; valproic acid [PMID 22580532, 25979313, 29154799].
CCNH is in a complex with G3BP1; PML; RARA; RORA.